hsa-miR-6819-3p
Homo sapiens, miRTarBase

Content: experimentally tested microRNA to target interactions; genes are those of the organism named

Weak evidence from HITS-CLIP, PMID 19536157 (20):
- ADAM17 (ADAM metallopeptidase domain 17)
- CABP4 (calcium binding protein 4)
- DKK3 (dickkopf Wnt signaling pathway inhibitor 3)
- DSTYK (dual serine/threonine and tyrosine protein kinase)
- FGF1 (fibroblast growth factor 1)
- FLVCR1 (FLVCR choline and heme transporter 1)
- FOXE1 (forkhead box E1)
- FRK (fyn related Src family tyrosine kinase)
- HRNR (hornerin)
- IRGQ (immunity related GTPase Q)
- MOB3A (MOB kinase activator 3A)
- NEGR1 (neuronal growth regulator 1)
- NUDT18 (nudix hydrolase 18)
- PPP1R26 (protein phosphatase 1 regulatory subunit 26)
- PSG4 (pregnancy specific beta-1-glycoprotein 4)
- SNAP25 (synaptosome associated protein 25)
- SUSD1 (sushi domain containing 1)
- VAMP1 (vesicle associated membrane protein 1)
- WIZ (WIZ zinc finger)
- ZBTB8B (zinc finger and BTB domain containing 8B)

Weak evidence from HITS-CLIP, PMID 23313552 (8):
ERBIN, PHLDA2, ZNF174, NR4A3, GABPB1, SLC39A1, TSPAN6, KLHL7

Weak evidence from HITS-CLIP, PMID 23824327 (67):
- ABI2 (abl interactor 2)
- ANKRD52 (ankyrin repeat domain 52)
- AP1M1 (adaptor related protein complex 1 subunit mu 1)
- ARHGEF39 (Rho guanine nucleotide exchange factor 39)
- BNIP3L (BCL2 interacting protein 3 like)
- CBLN2 (cerebellin 2 precursor)
- CD84 (CD84 molecule)
- CDKN3 (cyclin dependent kinase inhibitor 3)
- CELF1 (CUGBP Elav-like family member 1)
- CENPBD1P (CENPB DNA-binding domain containing 1, pseudogene)
- CPXM2 (carboxypeptidase X, M14 family member 2)
- CTNS (cystinosin, lysosomal cystine transporter)
- CYCS (cytochrome c, somatic)
- DDX51 (DEAD-box helicase 51)
- DNASE1L3 (deoxyribonuclease 1L3)
- DZIP1L (DAZ interacting zinc finger protein 1 like)
- E2F2 (E2F transcription factor 2)
- EHD3 (EH domain containing 3)
- FAXC (failed axon connections homolog, metaxin like GST domain containing)
- FKBP14 (FKBP prolyl isomerase 14)
- GNB5 (G protein subunit beta 5)
- HEBP2 (heme binding protein 2)
- HNRNPC (heterogeneous nuclear ribonucleoprotein C)
- KLF8 (KLF transcription factor 8)
- LINC02872 (long independently transcribed non-coding RNA 2872)
- LRP10 (LDL receptor related protein 10)
- MGST3 (microsomal glutathione S-transferase 3)
- MIGA1 (mitoguardin 1)
- MRPS10 (mitochondrial ribosomal protein S10)
- NADSYN1 (NAD synthetase 1)
- NME6 (NME/NM23 nucleoside diphosphate kinase 6)
- NRIP2 (nuclear receptor interacting protein 2)
- OMA1 (OMA1 zinc metallopeptidase)
- PAK3 (p21 (RAC1) activated kinase 3)
- PANK3 (pantothenate kinase 3)
- PDE4C (phosphodiesterase 4C)
- PKHD1 (PKHD1 ciliary IPT domain containing fibrocystin/polyductin)
- POC5 (POC5 centriolar protein)
- PSMB5 (proteasome 20S subunit beta 5)
- RAD51 (RAD51 recombinase)
- RBM43 (RNA binding motif protein 43)
- RGS17 (regulator of G protein signaling 17)
- RIPOR2 (RHO family interacting cell polarization regulator 2)
- RNF19B (ring finger protein 19B)
- RPL37 (ribosomal protein L37)
- SHOX (SHOX homeobox)
- SLAMF1 (signaling lymphocytic activation molecule family member 1)
- SLC35E4 (solute carrier family 35 member E4)
- SP110 (SP110 nuclear body protein)
- SRCAP (Snf2 related CREBBP activator protein)
- SRFBP1 (serum response factor binding protein 1)
- SYVN1 (synoviolin 1)
- TIPE1 (TNF alpha induced protein 8 like 1)
- TMCO1 (transmembrane and coiled-coil domains 1)
- TMEM134 (transmembrane protein 134)
- TMEM151B (transmembrane protein 151B)
- TMEM169 (transmembrane protein 169)
- TNRC6B (trinucleotide repeat containing adaptor 6B)
- TRPV2 (transient receptor potential cation channel subfamily V member 2)
- VTA1 (vesicle trafficking 1)
- WNK1 (WNK lysine deficient protein kinase 1)
- ZMIZ2 (zinc finger MIZ-type containing 2)
- ZNF426 (zinc finger protein 426)
- ZNF554 (zinc finger protein 554)
- ZNF667 (zinc finger protein 667)
- ZNF682 (zinc finger protein 682)
- ZNF91 (zinc finger protein 91)

Weak evidence from HITS-CLIP, PMID 27418678 (2):
TNFSF10 TSPAN31

Weak evidence from PAR-CLIP, PMID 20371350 (3):
- CEBPG (CCAAT enhancer binding protein gamma)
- DLX4 (distal-less homeobox 4)
- HNRNPL (heterogeneous nuclear ribonucleoprotein L)

Weak evidence from PAR-CLIP, PMID 21572407 (1):
ANXA5

Weak evidence from PAR-CLIP, PMID 22012620 (2):
FHDC1, ADAM33

Weak evidence from PAR-CLIP, PMID 22291592 (2):
- GOLGA6L4 (golgin A6 family like 4)
- GOLGA6L10 (golgin A6 family like 10)

Weak evidence from PAR-CLIP, PMID 23446348 (1):
RPL18

Weak evidence from PAR-CLIP, PMID 23592263 (3):
DLG5, PEG10, UBQLNL

Weak evidence from PAR-CLIP, PMID 26701625 (4):
ACTG1, ILF3, LARP1, RNF187

Weak evidence from PAR-CLIP, PMID 27292025 (6):
C3, CKS1B, IL17RD, MRNIP, RNF39, SERINC3
